Pathway figure: Mitochondrial fission and autophagy events are activated after 6-OHDA addition
Paper: Mitochondrial Dynamics and Mitophagy in the 6-Hydroxydopamine Preclinical Model of Parkinson's Disease. Maria F. Galindo, et al. Parkinsons Dis. 2012;2012:131058. PMC3431121, Figure 1
Possible Homo sapiens genes, matched automatically to the figure's text: CASP4, CASP5, CASP10, CASP6, CASP8, CASP3, CASP9, CASP7, CASP14, CASP12, CASP2, CASP1

Caption: Mitochondrial fission and autophagy events are activated after 6-OHDA addition. Drp1 and Bax translocate from the cytosol to mitochondria. Drp1 has been proposed to encircle mitochondria to mediate constriction and this is followed by scission, which results in the formation of two separate mitochondria. Mitochondrial fission may play a role in the removal of dysfunctional mitochondria with reduced mitochondrial membrane potential, through an autophagy-lysosomal pathway named “mitophagy.”
